Causal activity model. Organism: Mus musculus.

1. activity of Ap3b1 [mutant phenotype: PMID 15537701]
   is causally upstream of or within zinc ion import into synaptic vesicle [mutant phenotype: PMID 15537701]

2. activity of Ap3b1 [mutant phenotype: PMID 15537701]
   is causally upstream of or within intracellular zinc ion homeostasis [mutant phenotype: PMID 15537701]

3. activity of Ap3b1 [mutant phenotype: PMID 15537701]
   is causally upstream of or within melanosome assembly [mutant phenotype: PMID 15537701]

4. activity of Ap3b1 [mutant phenotype: PMID 15537701]
   is causally upstream of or within protein-containing complex assembly [mutant phenotype: PMID 15537701]

5. activity of Ap3b2 [mutant phenotype: PMID 15537701]
   is causally upstream of or within intracellular zinc ion homeostasis [mutant phenotype: PMID 15537701]

6. activity of Ap3b2 [direct assay: PMID 15537701]
   occurs in: neuron projection [PMID 15537701]

7. activity of Ap3b2 [mutant phenotype: PMID 15537701]
   is causally upstream of or within adult locomotory behavior [mutant phenotype: PMID 15537701]

8. activity of Ap3b2 [mutant phenotype: PMID 15537701]
   is causally upstream of or within protein-containing complex assembly [mutant phenotype: PMID 15537701]

9. activity of Ap3b2 [mutant phenotype: PMID 15537701]
   is causally upstream of or within zinc ion import into synaptic vesicle [mutant phenotype: PMID 15537701]

10. activity of Ap3b2 [mutant phenotype: PMID 15537701]
   is causally upstream of or within synaptic vesicle membrane organization [mutant phenotype: PMID 15537701]

11. activity of Ap3b1 [mutant phenotype: PMID 15537701]
   is causally upstream of or within synaptic vesicle membrane organization [mutant phenotype: PMID 15537701]

Gene products: Ap3b1, Ap3b2

Model: Ap3b1 Ap3b2 PMID:15537701